C2b-C2y:*-O2x:C2b+C5a-C2b+C5x; O1a-O2x:*-C2y:C8y-C8y
KEGG reaction class RC02019 (atom-type changes at the reaction centre, the different atoms and the matched atoms)

[Substrate-product pairs]
Aureusidin / Eriodictyol chalcone
2',3,4,4',6'-Peptahydroxychalcone 4'-O-glucoside / Aureusidin 6-O-glucoside

[Reactions]
2 Eriodictyol chalcone + Oxygen <=> 2 Aureusidin + 2 H2O (R07225)
2 2',3,4,4',6'-Peptahydroxychalcone 4'-O-glucoside + Oxygen <=> 2 Aureusidin 6-O-glucoside + 2 H2O (R08010)

[Pathways]
Flavonoid biosynthesis (rn00941)
Biosynthesis of secondary metabolites (rn01110)

[Orthologs]
aureusidin synthase [EC:1.21.3.6] (K13079)
